Category: Methyltransferase
Organism: Homo sapiens
Source: UniProt keyword, keyword

Members (189):
- ALKBH8, ANTKMT, ARMT1, AS3MT, ASH1L, ASMT, ASMTL, ATPSCKMT, BCDIN3D, BHMT, BHMT2, BUD23, CAMKMT, CARM1, CARNMT1, CMTR1, CMTR2, COMT, COMTD1, COQ3, COQ5, CSKMT, DIMT1, DNMT1, DNMT3A, DNMT3B, DOT1L, DPH5, ECE2, EEF1AKMT1, EEF1AKMT2, EEF1AKMT3, EEF1AKMT4, EEF1AKMT4-ECE2, EEF2KMT, EHMT1, EHMT2, EMG1, ETFBKMT, EZH1, EZH2, FAM86B1, FAM86B2, FAM86C1P, FAM86C2P, FBL, FBLL1, FTSJ1, FTSJ3, GAMT
- GNMT, HEMK1, HEMK2, HENMT1, HNMT, ICMT, INMT, KMT2A, KMT2B, KMT2C, KMT2D, KMT5A, KMT5B, KMT5C, LCMT1, LCMT2, MECOM, MEPCE, METTL1, METTL13, METTL15, METTL15P1, METTL16, METTL18, METTL21A, METTL21C, METTL21EP, METTL22, METTL23, METTL24, METTL25, METTL2A, METTL2B, METTL3, METTL4, METTL5, METTL6, METTL8, METTL9, MGMT, MRM1, MRM2, MRM3, MTR, NDUFAF5, NDUFAF7, NNMT, NOP2, NSD1, NSD2
- NSD3, NSUN2, NSUN3, NSUN4, NSUN5, NSUN5P1, NSUN5P2, NSUN6, NSUN7, NTMT1, NTMT2, PCIF1, PCMT1, PEMT, PNMT, PRDM1, PRDM11, PRDM13, PRDM14, PRDM15, PRDM16, PRDM2, PRDM4, PRDM5, PRDM6, PRDM7, PRDM8, PRDM9, PRMT1, PRMT2, PRMT3, PRMT5, PRMT6, PRMT7, PRMT8, PRMT9, RNMT, RRP8, SAMTOR, SETD1A, SETD1B, SETD2, SETD3, SETD4, SETD5, SETD6, SETD7, SETD9, SETDB1, SETDB2
- SETMAR, SMYD1, SMYD2, SMYD3, SMYD4, SMYD5, SPOUT1, SUV39H1, SUV39H2, TARBP1, TFB1M, TFB2M, TGS1, THUMPD2, THUMPD3, TMT1A, TMT1B, TOMT, TPMT, TRDMT1, TRMO, TRMT1, TRMT10A, TRMT10B, TRMT10C, TRMT11, TRMT13, TRMT1L, TRMT2A, TRMT2B, TRMT44, TRMT5, TRMT61A, TRMT61B, TRMT9B, TYMS, TYW3, VCPKMT, ZCCHC4